EC 6.5.1.2: DNA ligase (NAD+) (BRENDA) (part 7 of 9)
Reaction: ATP + (deoxyribonucleotide)n-3'-hydroxyl + 5'-phospho-(deoxyribonucleotide)m = (deoxyribonucleotide)n+m + AMP + beta-nicotinamide D-nucleotide

Specific activity:
- electrochemical assay for DNA ligase activity. The assay exploits the properties of DNA hairpins tethered at one terminus to a gold electrode and labelled at the other with a ferrocene group for rapid characterisation of DNA status by cyclic voltammetry. Successful ligation of nicked DNA hairpins is indicated by retention of the ferrocene couple when exposure to DNA ligase is followed by conditions that denature the hairpin; Escherichia coli [Zauner 2005]
- non-isotopic method for the determination of activity of the thermostable NAD-dependent DNA ligase from Thermus thermophilus HB8. The assay uses the cohesive ends of restriction endonuclease digested lambda-DNA as substrate. Separation of ligated from unligated cohesive end-containing fragments via agarose gel electrophoresis, followed by digital image analysis employing a normalization procedure to correct for artifacts of gel electrophoresis, allows the accurate determination of unit ligase activity; Thermus thermophilus HB8 [Muerhoff 2004]

Function:
- physiological function (DNA ligase enhances efficiency of DNA polymerase in long PCR amplification); Thermus aquaticus, Thermus thermophilus [Ignatov 2009]
- physiological function (the enzyme repairs 3'-OH/5'-PO4 nicks in duplex DNA via reaction with NAD+ to form a covalent enzyme-(lysyl-Nzeta)-AMP intermediate, transfer of AMP to the nick 5'-PO4 to form an AppDNA intermediate (step 2), and attack of the nick 3'-OH on AppDNA to form a 3'-5' phosphodiester); Escherichia coli [Chauleau 2016]

Expression:
- up-regulated (high enzyme expression is observed in Wolbachia within Brugia malayi microfilariae and female adult parasites along the hypodermal chords and in the gravid portion); Wolbachia endosymbiont of Brugia malayi [Shrivastava 2012]

Variants:
- deletion of just the BRCT domain from MtuLigA results in total loss of activity in in vitro assays; Mycobacterium tuberculosis [Srivastava 2007]
- no ligation activity when both fragments are mixed together; Staphylococcus aureus [Kaczmarek 2001]
- truncated version of MimiLIG (C-DELTA79), composed of residues 1-557, but lacking the C-terminal 79 amino acids that comprise the BRCT domain shows reduced specific activity in nick joining by 75fold without affecting the ligase adenylylation step. The DELTA-RCT mutant of MimiLIG is impaired in sealing at a preadenylylated nick; Mimivirus [Benarroch 2006]
- A644I (mutation in BRCT domain, comparable ligation activity with wild-type enzyme with nicked substrate in excess); Thermus sp. AK16D [Feng 2004]
- C408A (inactive, unable to complement DNA-ligase-deficient yeast); Escherichia coli [Sriskanda 1999]
- C411A (inactive, unable to complement DNA-ligase-deficient yeast); Escherichia coli [Sriskanda 1999]
- C412M (Site-directed mutants: K118R, K118H, K118L, K118P1(CCC), K118P2(CCG), D120E, D120N, D120Y, D120G, D120A, D120V, K294R, K294Q, K294L1(CTG), K2942(CTC), K294P, K294P, R337K, R337Q, R337E, G339A, G339D, G339E, C412A, C412V, C412T, C412M, C415A, C415V, C415T, C415M, C428A, C428T, C433A, C433V, C433T and C433M. Studies show that residue K118 plays an essential role in the adenylation step, residue D120 may facilitate the deadenylation step, residue G339 and C433 may be involved in formation of the phosphodiester bond); Thermus thermophilus [Luo 1996]
- C412T (Site-directed mutants: K118R, K118H, K118L, K118P1(CCC), K118P2(CCG), D120E, D120N, D120Y, D120G, D120A, D120V, K294R, K294Q, K294L1(CTG), K2942(CTC), K294P, K294P, R337K, R337Q, R337E, G339A, G339D, G339E, C412A, C412V, C412T, C412M, C415A, C415V, C415T, C415M, C428A, C428T, C433A, C433V, C433T and C433M. Studies show that residue K118 plays an essential role in the adenylation step, residue D120 may facilitate the deadenylation step, residue G339 and C433 may be involved in formation of the phosphodiester bond); Thermus thermophilus [Luo 1996]
- C412V (Site-directed mutants: K118R, K118H, K118L, K118P1(CCC), K118P2(CCG), D120E, D120N, D120Y, D120G, D120A, D120V, K294R, K294Q, K294L1(CTG), K2942(CTC), K294P, K294P, R337K, R337Q, R337E, G339A, G339D, G339E, C412A, C412V, C412T, C412M, C415A, C415V, C415T, C415M, C428A, C428T, C433A, C433V, C433T and C433M. Studies show that residue K118 plays an essential role in the adenylation step, residue D120 may facilitate the deadenylation step, residue G339 and C433 may be involved in formation of the phosphodiester bond); Thermus thermophilus [Luo 1996]
- C415A (Site-directed mutants: K118R, K118H, K118L, K118P1(CCC), K118P2(CCG), D120E, D120N, D120Y, D120G, D120A, D120V, K294R, K294Q, K294L1(CTG), K2942(CTC), K294P, K294P, R337K, R337Q, R337E, G339A, G339D, G339E, C412A, C412V, C412T, C412M, C415A, C415V, C415T, C415M, C428A, C428T, C433A, C433V, C433T and C433M. Studies show that residue K118 plays an essential role in the adenylation step, residue D120 may facilitate the deadenylation step, residue G339 and C433 may be involved in formation of the phosphodiester bond); Thermus thermophilus [Luo 1996]
- C415M (Site-directed mutants: K118R, K118H, K118L, K118P1(CCC), K118P2(CCG), D120E, D120N, D120Y, D120G, D120A, D120V, K294R, K294Q, K294L1(CTG), K2942(CTC), K294P, K294P, R337K, R337Q, R337E, G339A, G339D, G339E, C412A, C412V, C412T, C412M, C415A, C415V, C415T, C415M, C428A, C428T, C433A, C433V, C433T and C433M. Studies show that residue K118 plays an essential role in the adenylation step, residue D120 may facilitate the deadenylation step, residue G339 and C433 may be involved in formation of the phosphodiester bond); Thermus thermophilus [Luo 1996]
- C415T (Site-directed mutants: K118R, K118H, K118L, K118P1(CCC), K118P2(CCG), D120E, D120N, D120Y, D120G, D120A, D120V, K294R, K294Q, K294L1(CTG), K2942(CTC), K294P, K294P, R337K, R337Q, R337E, G339A, G339D, G339E, C412A, C412V, C412T, C412M, C415A, C415V, C415T, C415M, C428A, C428T, C433A, C433V, C433T and C433M. Studies show that residue K118 plays an essential role in the adenylation step, residue D120 may facilitate the deadenylation step, residue G339 and C433 may be involved in formation of the phosphodiester bond); Thermus thermophilus [Luo 1996]
- C415V (Site-directed mutants: K118R, K118H, K118L, K118P1(CCC), K118P2(CCG), D120E, D120N, D120Y, D120G, D120A, D120V, K294R, K294Q, K294L1(CTG), K2942(CTC), K294P, K294P, R337K, R337Q, R337E, G339A, G339D, G339E, C412A, C412V, C412T, C412M, C415A, C415V, C415T, C415M, C428A, C428T, C433A, C433V, C433T and C433M. Studies show that residue K118 plays an essential role in the adenylation step, residue D120 may facilitate the deadenylation step, residue G339 and C433 may be involved in formation of the phosphodiester bond); Thermus thermophilus [Luo 1996]
- C426A (no effect in vivo, 7% of wild type activity); Escherichia coli [Sriskanda 1999]
- C428T (Site-directed mutants: K118R, K118H, K118L, K118P1(CCC), K118P2(CCG), D120E, D120N, D120Y, D120G, D120A, D120V, K294R, K294Q, K294L1(CTG), K2942(CTC), K294P, K294P, R337K, R337Q, R337E, G339A, G339D, G339E, C412A, C412V, C412T, C412M, C415A, C415V, C415T, C415M, C428A, C428T, C433A, C433V, C433T and C433M. Studies show that residue K118 plays an essential role in the adenylation step, residue D120 may facilitate the deadenylation step, residue G339 and C433 may be involved in formation of the phosphodiester bond); Thermus thermophilus [Luo 1996]
- C432A (inactive, unable to complement DNA-ligase-deficient yeast); Escherichia coli [Sriskanda 1999]
- C433A (Site-directed mutants: K118R, K118H, K118L, K118P1(CCC), K118P2(CCG), D120E, D120N, D120Y, D120G, D120A, D120V, K294R, K294Q, K294L1(CTG), K2942(CTC), K294P, K294P, R337K, R337Q, R337E, G339A, G339D, G339E, C412A, C412V, C412T, C412M, C415A, C415V, C415T, C415M, C428A, C428T, C433A, C433V, C433T and C433M. Studies show that residue K118 plays an essential role in the adenylation step, residue D120 may facilitate the deadenylation step, residue G339 and C433 may be involved in formation of the phosphodiester bond); Thermus thermophilus [Luo 1996]
- C433M (Site-directed mutants: K118R, K118H, K118L, K118P1(CCC), K118P2(CCG), D120E, D120N, D120Y, D120G, D120A, D120V, K294R, K294Q, K294L1(CTG), K2942(CTC), K294P, K294P, R337K, R337Q, R337E, G339A, G339D, G339E, C412A, C412V, C412T, C412M, C415A, C415V, C415T, C415M, C428A, C428T, C433A, C433V, C433T and C433M. Studies show that residue K118 plays an essential role in the adenylation step, residue D120 may facilitate the deadenylation step, residue G339 and C433 may be involved in formation of the phosphodiester bond); Thermus thermophilus [Luo 1996]
- C433T (Site-directed mutants: K118R, K118H, K118L, K118P1(CCC), K118P2(CCG), D120E, D120N, D120Y, D120G, D120A, D120V, K294R, K294Q, K294L1(CTG), K2942(CTC), K294P, K294P, R337K, R337Q, R337E, G339A, G339D, G339E, C412A, C412V, C412T, C412M, C415A, C415V, C415T, C415M, C428A, C428T, C433A, C433V, C433T and C433M. Studies show that residue K118 plays an essential role in the adenylation step, residue D120 may facilitate the deadenylation step, residue G339 and C433 may be involved in formation of the phosphodiester bond); Thermus thermophilus [Luo 1996]
- C433V (Site-directed mutants: K118R, K118H, K118L, K118P1(CCC), K118P2(CCG), D120E, D120N, D120Y, D120G, D120A, D120V, K294R, K294Q, K294L1(CTG), K2942(CTC), K294P, K294P, R337K, R337Q, R337E, G339A, G339D, G339E, C412A, C412V, C412T, C412M, C415A, C415V, C415T, C415M, C428A, C428T, C433A, C433V, C433T and C433M. Studies show that residue K118 plays an essential role in the adenylation step, residue D120 may facilitate the deadenylation step, residue G339 and C433 may be involved in formation of the phosphodiester bond); Thermus thermophilus [Luo 1996]
- D117A (inactive in nick-joining, unable to complement DNA-ligase-deficient yeast); Escherichia coli [Sriskanda 1999]
- D117A (no nick-ligation activity); Amsacta moorei entomopoxvirus [Sriskanda 2001a]
- D117E (3% of ligase activity of wild-type enzyme, lethal mutation); Escherichia coli [Zhu 2005]
- D117N (less than 0.1% of ligase activity of wild-type enzyme, lethal mutation); Escherichia coli [Zhu 2005]
- D120A (Site-directed mutants: K118R, K118H, K118L, K118P1(CCC), K118P2(CCG), D120E, D120N, D120Y, D120G, D120A, D120V, K294R, K294Q, K294L1(CTG), K2942(CTC), K294P, K294P, R337K, R337Q, R337E, G339A, G339D, G339E, C412A, C412V, C412T, C412M, C415A, C415V, C415T, C415M, C428A, C428T, C433A, C433V, C433T and C433M. Studies show that residue K118 plays an essential role in the adenylation step, residue D120 may facilitate the deadenylation step, residue G339 and C433 may be involved in formation of the phosphodiester bond); Thermus thermophilus [Luo 1996]
- D120E (Site-directed mutants: K118R, K118H, K118L, K118P1(CCC), K118P2(CCG), D120E, D120N, D120Y, D120G, D120A, D120V, K294R, K294Q, K294L1(CTG), K2942(CTC), K294P, K294P, R337K, R337Q, R337E, G339A, G339D, G339E, C412A, C412V, C412T, C412M, C415A, C415V, C415T, C415M, C428A, C428T, C433A, C433V, C433T and C433M. Studies show that residue K118 plays an essential role in the adenylation step, residue D120 may facilitate the deadenylation step, residue G339 and C433 may be involved in formation of the phosphodiester bond); Thermus thermophilus [Luo 1996]
- D120G (Site-directed mutants: K118R, K118H, K118L, K118P1(CCC), K118P2(CCG), D120E, D120N, D120Y, D120G, D120A, D120V, K294R, K294Q, K294L1(CTG), K2942(CTC), K294P, K294P, R337K, R337Q, R337E, G339A, G339D, G339E, C412A, C412V, C412T, C412M, C415A, C415V, C415T, C415M, C428A, C428T, C433A, C433V, C433T and C433M. Studies show that residue K118 plays an essential role in the adenylation step, residue D120 may facilitate the deadenylation step, residue G339 and C433 may be involved in formation of the phosphodiester bond); Thermus thermophilus [Luo 1996]
- D120N (Site-directed mutants: K118R, K118H, K118L, K118P1(CCC), K118P2(CCG), D120E, D120N, D120Y, D120G, D120A, D120V, K294R, K294Q, K294L1(CTG), K2942(CTC), K294P, K294P, R337K, R337Q, R337E, G339A, G339D, G339E, C412A, C412V, C412T, C412M, C415A, C415V, C415T, C415M, C428A, C428T, C433A, C433V, C433T and C433M. Studies show that residue K118 plays an essential role in the adenylation step, residue D120 may facilitate the deadenylation step, residue G339 and C433 may be involved in formation of the phosphodiester bond); Thermus thermophilus [Luo 1996]
- D120V (Site-directed mutants: K118R, K118H, K118L, K118P1(CCC), K118P2(CCG), D120E, D120N, D120Y, D120G, D120A, D120V, K294R, K294Q, K294L1(CTG), K2942(CTC), K294P, K294P, R337K, R337Q, R337E, G339A, G339D, G339E, C412A, C412V, C412T, C412M, C415A, C415V, C415T, C415M, C428A, C428T, C433A, C433V, C433T and C433M. Studies show that residue K118 plays an essential role in the adenylation step, residue D120 may facilitate the deadenylation step, residue G339 and C433 may be involved in formation of the phosphodiester bond); Thermus thermophilus [Luo 1996]
- D120Y (Site-directed mutants: K118R, K118H, K118L, K118P1(CCC), K118P2(CCG), D120E, D120N, D120Y, D120G, D120A, D120V, K294R, K294Q, K294L1(CTG), K2942(CTC), K294P, K294P, R337K, R337Q, R337E, G339A, G339D, G339E, C412A, C412V, C412T, C412M, C415A, C415V, C415T, C415M, C428A, C428T, C433A, C433V, C433T and C433M. Studies show that residue K118 plays an essential role in the adenylation step, residue D120 may facilitate the deadenylation step, residue G339 and C433 may be involved in formation of the phosphodiester bond); Thermus thermophilus [Luo 1996]
- D138A (37% of ligase activity of wild-type enzyme); Escherichia coli [Zhu 2005]
- D141A (adenylation-defective mutant); Haloferax volcanii [Poidevin 2006]
- D27A (no effect on activity); Amsacta moorei entomopoxvirus [Sriskanda 2001a]
- D283A (57% of ligase activity of wild-type enzyme); Escherichia coli [Zhu 2005]
- D285E (4% of ligase activity of wild-type enzyme, lethal mutation); Escherichia coli [Zhu 2005]
- D285N (less than 0.1% of ligase activity of wild-type enzyme, lethal mutation); Escherichia coli [Zhu 2005]
- D286E (mutant enzyme shows reduced reaction rate on both match and mismatch nicked substrates compared to wild-type enzyme); Thermus sp. [Feng 2007]
- D32A (traces of nick joining activity); Escherichia coli [Sriskanda 2002]
- D32E (traces of nick joining activity); Escherichia coli [Sriskanda 2002]
- D32N (9% of nick joining activity, strongly reduced self-adenylation); Escherichia coli [Sriskanda 2002]
- D36A (traces of nick joining activity); Escherichia coli [Sriskanda 2002]
- D36E (4% of nick joining activity, strongly reduced self-adenylation); Escherichia coli [Sriskanda 2002]
- D36N (12% of nick joining activity, strongly reduced self-adenylation); Escherichia coli [Sriskanda 2002]
- D450A the helix-hairpin-helix domain mutant retains DNA relaxation function, concordant with the ability to effectively ligate nicks; Escherichia coli [Wang 2008]
- D452A mutant with 68% of wild type activity; Escherichia coli [Wang 2008]
- D46A (mutant protein displayes only trace sealing activity); Mimivirus [Benarroch 2006]
- D48A (reduced adenylate-transfer activity, no effect on DNA-ligation with preadenylated nick); Amsacta moorei entomopoxvirus [Sriskanda 2001a]
- D50A (nick sealing activity is 6% of wild-type activity); Mimivirus [Benarroch 2006]
- D52A (reduced adenylate-transfer activity, no effect on DNA-ligation with preadenylated nick); Amsacta moorei entomopoxvirus [Sriskanda 2001a]
- D551A mutant with 120% of wild type activity; Escherichia coli [Wang 2008]
- D551A the helix-hairpin-helix domain mutant retains DNA relaxation function, concordant with the ability to effectively ligate nicks; Escherichia coli [Wang 2008]
- DEL1-70 (inactive in overall ligation reaction, fully functional with preadenylated nick); Amsacta moorei entomopoxvirus [Sriskanda 2001a]
- DEL216-532 (inactive in overall ligation reaction, formation of adenylate-ligase intermediate not affected); Amsacta moorei entomopoxvirus [Sriskanda 2001a]
- DELTA1-38 (inactive, unable to complement DNA-ligase-deficient yeast); Escherichia coli [Sriskanda 1999]
- DELTA1-38 (nick joining activity abolished, no self adenylation, active with pre-adenylated nick); Escherichia coli [Sriskanda 2002]
- DELTA1-390 (DNA binding, but no self adenylation activity); Staphylococcus aureus [Kaczmarek 2001]
- DELTA1-396 (no self adenylation activity, DNA-binding not affected); Geobacillus stearothermophilus [Timson 1999]
- DELTA1-525 (no DNA-binding); Aquifex pyrophilus [Lim 2001a]
- DELTA1-592 (fragment corresponding to BRCT domain binds to a wider range of substrates compared to full-length LigA); Escherichia coli [Wilkinson 2005]
- DELTA1-78 (inactive, unable to complement DNA-ligase-deficient yeast); Escherichia coli [Sriskanda 1999]
- DELTA1-78 (nick joining activity abolished, no self adenylation, active with pre-adenylated nick); Escherichia coli [Sriskanda 2002]
- DELTA1-90 (very low self adenylation activity, active in DNA-ligation, reduced DNA-binding); Aquifex pyrophilus [Lim 2001a]
- DELTA1-90,363-719 (no self adenylation); Aquifex pyrophilus [Lim 2001a]
- DELTA1-90,487-719 (very low self adenylation activity); Aquifex pyrophilus [Lim 2001a]
- DELTA316-667 (active in self adenylation but unable to bind DNA); Staphylococcus aureus [Kaczmarek 2001]
- DELTA319-670 (full self adenylation activity but strongly reduced DNA-binding and ligation activity); Geobacillus stearothermophilus [Timson 1999]
- DELTA363-719 (full self adenylation activity); Aquifex pyrophilus [Lim 2001a]
- DELTA517-719 (full self adenylation activity); Aquifex pyrophilus [Lim 2001a]
- DELTA582-667 (lower thermal stability than wild-type enzyme); Thermus filiformis [Jeon 2004]
- DELTA593-671 (mutant lacking the BRCT domain, 3fold reduced in vitro ligation activity and reduced DNA binding); Escherichia coli [Wilkinson 2005]
- DELTA636-719 (active in DNA-ligation); Aquifex pyrophilus [Lim 2001a]
- E10A (90% of nick joining activity); Escherichia coli [Sriskanda 2002]
- E113A (no effect in vivo, increased Km for NAD+, 40% of wild type activity); Escherichia coli [Sriskanda 1999]
- E143A (52% of ligase activity of wild-type enzyme); Escherichia coli [Zhu 2005]
- E173A (less than 0.1% of ligase activity of wild-type enzyme, lethal mutation); Escherichia coli [Zhu 2005]
- E173D (less than 0.1% of ligase activity of wild-type enzyme, lethal mutation); Escherichia coli [Zhu 2005]
- E173Q (less than 0.1% of ligase activity of wild-type enzyme, lethal mutation); Escherichia coli [Zhu 2005]
- E319A (no effect in vivo, 69% of wild type activity); Escherichia coli [Sriskanda 1999]
- E519A mutant with 71% of wild type activity; Escherichia coli [Wang 2008]
- E519A the helix-hairpin-helix domain mutant retains DNA relaxation function, concordant with the ability to effectively ligate nicks; Escherichia coli [Wang 2008]
- E654A (mutation in BRCT domain, comparable ligation activity with wild-type enzyme with nicked substrate in excess); Thermus sp. AK16D [Feng 2004]
- G118A (less than 0.1% of ligase activity of wild-type enzyme, lethal mutation); Escherichia coli [Zhu 2005]
- G172A (36% of ligase activity of wild-type enzyme); Escherichia coli [Zhu 2005]
- G286A (14% of ligase activity of wild-type enzyme); Escherichia coli [Zhu 2005]
- G287A (mutant enzyme shows reduced reaction rate on both match and mismatch nicked substrates compared to wild-type enzyme. The G287A mutation has a major effect on the second step); Thermus sp. [Feng 2007]
- G339A (Site-directed mutants: K118R, K118H, K118L, K118P1(CCC), K118P2(CCG), D120E, D120N, D120Y, D120G, D120A, D120V, K294R, K294Q, K294L1(CTG), K2942(CTC), K294P, K294P, R337K, R337Q, R337E, G339A, G339D, G339E, C412A, C412V, C412T, C412M, C415A, C415V, C415T, C415M, C428A, C428T, C433A, C433V, C433T and C433M. Studies show that residue K118 plays an essential role in the adenylation step, residue D120 may facilitate the deadenylation step, residue G339 and C433 may be involved in formation of the phosphodiester bond); Thermus thermophilus [Luo 1996]
- G339D (Site-directed mutants: K118R, K118H, K118L, K118P1(CCC), K118P2(CCG), D120E, D120N, D120Y, D120G, D120A, D120V, K294R, K294Q, K294L1(CTG), K2942(CTC), K294P, K294P, R337K, R337Q, R337E, G339A, G339D, G339E, C412A, C412V, C412T, C412M, C415A, C415V, C415T, C415M, C428A, C428T, C433A, C433V, C433T and C433M. Studies show that residue K118 plays an essential role in the adenylation step, residue D120 may facilitate the deadenylation step, residue G339 and C433 may be involved in formation of the phosphodiester bond); Thermus thermophilus [Luo 1996]
- G339E (Site-directed mutants: K118R, K118H, K118L, K118P1(CCC), K118P2(CCG), D120E, D120N, D120Y, D120G, D120A, D120V, K294R, K294Q, K294L1(CTG), K2942(CTC), K294P, K294P, R337K, R337Q, R337E, G339A, G339D, G339E, C412A, C412V, C412T, C412M, C415A, C415V, C415T, C415M, C428A, C428T, C433A, C433V, C433T and C433M. Studies show that residue K118 plays an essential role in the adenylation step, residue D120 may facilitate the deadenylation step, residue G339 and C433 may be involved in formation of the phosphodiester bond); Thermus thermophilus [Luo 1996]
- G489A the mutant retains 25% of wild type activity; Escherichia coli [Wang 2008]
- G489D mutant with 0.8% of wild type activity; Escherichia coli [Wang 2008]
- G489V mutant with 3.2% of wild type activity; Escherichia coli [Wang 2008]
- G521A the mutant is 50fold less active than wild type LigA; Escherichia coli [Wang 2008]
- G521D mutant with less than 0.1% of wild type function; Escherichia coli [Wang 2008]
- G521V mutant with less than 0.1% of wild type function; Escherichia coli [Wang 2008]
- G553A mutant with 38% of wild type activity; Escherichia coli [Wang 2008]
- G553D mutant with 2.6% of wild type activity; Escherichia coli [Wang 2008]
- G553V mutant with 0.9% of wild type activity; Escherichia coli [Wang 2008]
- G617I (mutation in BRCT domain, mutant enzyme does not shows any detectable ligation with nicked substrate in excess); Thermus sp. AK16D [Feng 2004]
- G634I (mutation in BRCT domain, ligation activity is about 15% of the activity with wild-type enzyme with nicked substrate in excess); Thermus sp. AK16D [Feng 2004]
- G638I (mutation in BRCT domain, ligation activity is 30-40% lower than that with wild-type enzyme with nicked substrate in excess); Thermus sp. AK16D [Feng 2004]
- H23A (10% of nick joining activity); Escherichia coli [Sriskanda 2002]
- H23Y (88% of nick joining activity); Escherichia coli [Sriskanda 2002]
- I384A the mutant is defective for nick sealing, retaining 4% of wild type activity; Escherichia coli [Wang 2008]
- K113A (mutant protein is inert); Mimivirus [Benarroch 2006]
- K114A (prevention of partial adenylation of the enzyme); Geobacillus stearothermophilus [Singleton 1999]
- K115A (inactive in nick-joining, unable to complement DNA-ligase-deficient yeast); Escherichia coli [Sriskanda 1999]
- K115A (no nick-ligation activity); Amsacta moorei entomopoxvirus [Sriskanda 2001a]
- K115Q (less than 0.1% of ligase activity of wild-type enzyme, lethal mutation); Escherichia coli [Zhu 2005]
- K115R (less than 0.1% of ligase activity of wild-type enzyme, lethal mutation); Escherichia coli [Zhu 2005]
- K118H (Site-directed mutants: K118R, K118H, K118L, K118P1(CCC), K118P2(CCG), D120E, D120N, D120Y, D120G, D120A, D120V, K294R, K294Q, K294L1(CTG), K2942(CTC), K294P, K294P, R337K, R337Q, R337E, G339A, G339D, G339E, C412A, C412V, C412T, C412M, C415A, C415V, C415T, C415M, C428A, C428T, C433A, C433V, C433T and C433M. Studies show that residue K118 plays an essential role in the adenylation step, residue D120 may facilitate the deadenylation step, residue G339 and C433 may be involved in formation of the phosphodiester bond); Thermus thermophilus [Luo 1996]
- K118L (Site-directed mutants: K118R, K118H, K118L, K118P1(CCC), K118P2(CCG), D120E, D120N, D120Y, D120G, D120A, D120V, K294R, K294Q, K294L1(CTG), K2942(CTC), K294P, K294P, R337K, R337Q, R337E, G339A, G339D, G339E, C412A, C412V, C412T, C412M, C415A, C415V, C415T, C415M, C428A, C428T, C433A, C433V, C433T and C433M. Studies show that residue K118 plays an essential role in the adenylation step, residue D120 may facilitate the deadenylation step, residue G339 and C433 may be involved in formation of the phosphodiester bond); Thermus thermophilus [Luo 1996]
- K118P1(CCC) (Site-directed mutants: K118R, K118H, K118L, K118P1(CCC), K118P2(CCG), D120E, D120N, D120Y, D120G, D120A, D120V, K294R, K294Q, K294L1(CTG), K2942(CTC), K294P, K294P, R337K, R337Q, R337E, G339A, G339D, G339E, C412A, C412V, C412T, C412M, C415A, C415V, C415T, C415M, C428A, C428T, C433A, C433V, C433T and C433M. Studies show that residue K118 plays an essential role in the adenylation step, residue D120 may facilitate the deadenylation step, residue G339 and C433 may be involved in formation of the phosphodiester bond); Thermus thermophilus [Luo 1996]
- K118P2(CCG) (Site-directed mutants: K118R, K118H, K118L, K118P1(CCC), K118P2(CCG), D120E, D120N, D120Y, D120G, D120A, D120V, K294R, K294Q, K294L1(CTG), K2942(CTC), K294P, K294P, R337K, R337Q, R337E, G339A, G339D, G339E, C412A, C412V, C412T, C412M, C415A, C415V, C415T, C415M, C428A, C428T, C433A, C433V, C433T and C433M. Studies show that residue K118 plays an essential role in the adenylation step, residue D120 may facilitate the deadenylation step, residue G339 and C433 may be involved in formation of the phosphodiester bond); Thermus thermophilus [Luo 1996]
- K118R (Site-directed mutants: K118R, K118H, K118L, K118P1(CCC), K118P2(CCG), D120E, D120N, D120Y, D120G, D120A, D120V, K294R, K294Q, K294L1(CTG), K2942(CTC), K294P, K294P, R337K, R337Q, R337E, G339A, G339D, G339E, C412A, C412V, C412T, C412M, C415A, C415V, C415T, C415M, C428A, C428T, C433A, C433V, C433T and C433M. Studies show that residue K118 plays an essential role in the adenylation step, residue D120 may facilitate the deadenylation step, residue G339 and C433 may be involved in formation of the phosphodiester bond); Thermus thermophilus [Luo 1996]
- K126A (inactive); Escherichia coli [Sriskanda 2001b]
- K128A (mutant enzyme shows no ligation activity); Deinococcus radiodurans [Blasius 2007]
- K139A (adenylation-defective mutant); Haloferax volcanii [Poidevin 2006]
- K290A (13% of ligase activity of wild-type enzyme, lethal mutation); Escherichia coli [Zhu 2005]
- K291R (mutant enzyme shows reduced reaction rate on both match and mismatch nicked substrates compared to wild-type enzyme); Thermus sp. [Feng 2007]
- K2942(CTC) (Site-directed mutants: K118R, K118H, K118L, K118P1(CCC), K118P2(CCG), D120E, D120N, D120Y, D120G, D120A, D120V, K294R, K294Q, K294L1(CTG), K2942(CTC), K294P, K294P, R337K, R337Q, R337E, G339A, G339D, G339E, C412A, C412V, C412T, C412M, C415A, C415V, C415T, C415M, C428A, C428T, C433A, C433V, C433T and C433M. Studies show that residue K118 plays an essential role in the adenylation step, residue D120 may facilitate the deadenylation step, residue G339 and C433 may be involved in formation of the phosphodiester bond); Thermus thermophilus [Luo 1996]
- K294L1(CTG) (Site-directed mutants: K118R, K118H, K118L, K118P1(CCC), K118P2(CCG), D120E, D120N, D120Y, D120G, D120A, D120V, K294R, K294Q, K294L1(CTG), K2942(CTC), K294P, K294P, R337K, R337Q, R337E, G339A, G339D, G339E, C412A, C412V, C412T, C412M, C415A, C415V, C415T, C415M, C428A, C428T, C433A, C433V, C433T and C433M. Studies show that residue K118 plays an essential role in the adenylation step, residue D120 may facilitate the deadenylation step, residue G339 and C433 may be involved in formation of the phosphodiester bond); Thermus thermophilus [Luo 1996]
- K294P (Site-directed mutants: K118R, K118H, K118L, K118P1(CCC), K118P2(CCG), D120E, D120N, D120Y, D120G, D120A, D120V, K294R, K294Q, K294L1(CTG), K2942(CTC), K294P, K294P, R337K, R337Q, R337E, G339A, G339D, G339E, C412A, C412V, C412T, C412M, C415A, C415V, C415T, C415M, C428A, C428T, C433A, C433V, C433T and C433M. Studies show that residue K118 plays an essential role in the adenylation step, residue D120 may facilitate the deadenylation step, residue G339 and C433 may be involved in formation of the phosphodiester bond); Thermus thermophilus [Luo 1996]
- K294Q (Site-directed mutants: K118R, K118H, K118L, K118P1(CCC), K118P2(CCG), D120E, D120N, D120Y, D120G, D120A, D120V, K294R, K294Q, K294L1(CTG), K2942(CTC), K294P, K294P, R337K, R337Q, R337E, G339A, G339D, G339E, C412A, C412V, C412T, C412M, C415A, C415V, C415T, C415M, C428A, C428T, C433A, C433V, C433T and C433M. Studies show that residue K118 plays an essential role in the adenylation step, residue D120 may facilitate the deadenylation step, residue G339 and C433 may be involved in formation of the phosphodiester bond); Thermus thermophilus [Luo 1996]
- K294R (Site-directed mutants: K118R, K118H, K118L, K118P1(CCC), K118P2(CCG), D120E, D120N, D120Y, D120G, D120A, D120V, K294R, K294Q, K294L1(CTG), K2942(CTC), K294P, K294P, R337K, R337Q, R337E, G339A, G339D, G339E, C412A, C412V, C412T, C412M, C415A, C415V, C415T, C415M, C428A, C428T, C433A, C433V, C433T and C433M. Studies show that residue K118 plays an essential role in the adenylation step, residue D120 may facilitate the deadenylation step, residue G339 and C433 may be involved in formation of the phosphodiester bond); Thermus thermophilus [Luo 1996]
- K314A [DV1] (accumulation of the DNA-adenylate intermediate, loss of function in vivo, strongly reduced activity); Escherichia coli [Sriskanda 1999]
- K314Q (less than 0.1% of ligase activity of wild-type enzyme, lethal mutation); Escherichia coli [Zhu 2005]
- K314R (5% of ligase activity of wild-type enzyme, lethal mutation); Escherichia coli [Zhu 2005]
- K619R (mutation in BRCT domain, comparable ligation activity with wild-type enzyme with nicked substrate in excess); Thermus sp. AK16D [Feng 2004]
- K627A mutant with 40% of wild type activity; Escherichia coli [Wang 2008]
- K634A/K635A mutant with 44% of wild type activity; Escherichia coli [Wang 2008]
- K640R (mutation in BRCT domain, comparable ligation activity with wild-type enzyme with nicked substrate in excess); Thermus sp. AK16D [Feng 2004]
- K648A mutant with 37% of wild type activity; Escherichia coli [Wang 2008]
- K651A mutant with 35% of wild type activity; Escherichia coli [Wang 2008]
- L119A (110% of ligase activity of wild-type enzyme); Escherichia coli [Zhu 2005]
- L15F (at 20°C mutant enzyme L15F has 20fold lower ligation activity in vitro, and its activity is reduced at 42°C, resulting in 60fold lower ligation activity than wild-type LigA); Escherichia coli [Lavesa-Curto 2004]
- L647A (mutation in BRCT domain, comparable ligation activity with wild-type enzyme with nicked substrate in excess); Thermus sp. AK16D [Feng 2004]
- L75F (L75F mutant is as catalytically efficient as wild-type, athough the NAD Km is slightly elevated compared to wild-type, it is still likely well below the concentration of NAD in the bacterium. IC50 for inhibitors elevated compared to wild-type); Streptococcus pneumoniae [Jahic 2012]
- N198A (26% of ligase activity of wild-type enzyme); Escherichia coli [Zhu 2005]
- N355A mutant with 30% of wild type activity; Escherichia coli [Wang 2008]
- Q318A (no effect in vivo, 80% of wild type activity); Escherichia coli [Sriskanda 1999]
- Q330A the mutation has no apparent effect on nick sealing acivity; Escherichia coli [Wang 2008]
- Q386A mutant with 30% of wild type activity; Escherichia coli [Wang 2008]
- R200A (less than 0.1% of ligase activity of wild-type enzyme, lethal mutation); Escherichia coli [Zhu 2005]
- R200K (less than 0.1% of ligase activity of wild-type enzyme, lethal mutation); Escherichia coli [Zhu 2005]
- R200Q (less than 0.1% of ligase activity of wild-type enzyme, lethal mutation); Escherichia coli [Zhu 2005]
- R208A (2% of ligase activity of wild-type enzyme, lethal mutation); Escherichia coli [Zhu 2005]
- R208K (1.2% of ligase activity of wild-type enzyme, lethal mutation); Escherichia coli [Zhu 2005]
- R208Q (less than 0.1% of ligase activity of wild-type enzyme, lethal mutation); Escherichia coli [Zhu 2005]
- R277A (1.1% of ligase activity of wild-type enzyme, lethal mutation); Escherichia coli [Zhu 2005]
- R277A (rate of isolated sealing step is 20% of the activity of wild-type enzyme); Escherichia coli [Zhu 2005]
- R277K (5.6% of ligase activity of wild-type enzyme, themperature-sensitive mutation, rate of isolated sealing step is 4% of the activity of wild-type enzyme); Escherichia coli [Zhu 2005]

References:
[Luo 1996] Luo, J.; Barany, F. Identification of essential residues in Thermus thermophilus DNA ligase (1996), Nucleic Acids Res., 24, 3079-3085.
[Lim 2001a] Lim, J.H.; Choi, J.; Kim, W.; Ahn, B.Y.; Han, Y.S. Mutational analyses of Aquifex pyrophilus DNA ligase define essential domains for self-adenylation and DNA binding activity (2001), Arch. Biochem. Biophys., 388, 253-260.
[Kaczmarek 2001] Kaczmarek, F.S.; Zaniewski, R.P.; Gootz, T.D.; Danley, D.E.; Mansour, M.N.; Griffor, M.; Kamath, A.V.; Cronan, M.; Mueller, J.; Sun, D.; Martin, P.K.; Benton, B.; McDowell, L.; Biek, D.; Schmid, M.B. Cloning and functional characterization of an NAD(+)-dependent DNA ligase from Staphylococcus aureus (2001), J. Bacteriol., 183, 3016-3024.
[Sriskanda 2001a] Sriskanda, V.; Moyer, R.W.; Shuman, S. NAD+-dependent DNA ligase encoded by a eukaryotic virus (2001), J. Biol. Chem., 276, 36100-36109.
[Sriskanda 2002] Sriskanda, V.; Shuman, S. Conserved residues in domain Ia are required for the reaction of Escherichia coli DNA ligase with NAD+ (2002), J. Biol. Chem., 277, 9695-9700.
[Timson 1999] Timson, D.J.; Wigley, D.B. Functional domains of an NAD+-dependent DNA ligase (1999), J. Mol. Biol., 285, 73-83.
[Sriskanda 1999] Sriskanda, V.; Schwer, B.; Ho, C.K.; Shuman, S. Mutational analysis of Escherichia coli DNA ligase identifies amino acids required for nick-ligation in vitro and for in vivo complementation of the growth of yeast cells deleted for CDC9 and LIG4 (1999), Nucleic Acids Res., 27, 3953-3963.
[Sriskanda 2001b] Sriskanda, V.; Shuman, S. A second NAD+-dependent DNA ligase (LigB) in Escherichia coli (2001), Nucleic Acids Res., 29, 4930-4934.
[Singleton 1999] Singleton, M.R.; Hakansson, K.; Timson, D.J.; Wigley, D.B. Structure of the adenylation domain of an NAD+-dependent DNA ligase (1999), Structure, 7, 35-42.
[Zauner 2005] Zauner, G.; Wang, Y.; Lavesa-Curto, M.; MacDonald, A.; Mayes, A.G.; Bowater, R.P.; Butt, J.N. Tethered DNA hairpins facilitate electrochemical detection of DNA ligation (2005), Analyst, 130, 345-349.
[Feng 2004] Feng, H.; Parker, J.M.; Lu, J.; Cao, W. Effects of deletion and site-directed mutations on ligation steps of NAD+-dependent DNA ligase: a biochemical analysis of BRCA1 C-terminal domain (2004), Biochemistry, 43, 12648-12659.
[Wilkinson 2005] Wilkinson, A.; Smith, A.; Bullard, D.; Lavesa-Curto, M.; Sayer, H.; Bonner, A.; Hemmings, A.; Bowater, R. Analysis of ligation and DNA binding by Escherichia coli DNA ligase (LigA) (2005), Biochim. Biophys. Acta, 1749, 113-122.
[Jeon 2004] Jeon, H.J.; Shin, H.J.; Choi, J.J.; Hoe, H.S.; Kim, H.K.; Suh, S.W.; Kwon, S.T. Mutational analyses of the thermostable NAD+-dependent DNA ligase from Thermus filiformis (2004), FEMS Microbiol. Lett., 237, 111-118.
[Zhu 2005] Zhu, H.; Shuman, S. Structure-guided mutational analysis of the nucleotidyltransferase domain of Escherichia coli NAD+-dependent DNA ligase (LigA) (2005), J. Biol. Chem., 280, 12137-12144.
[Muerhoff 2004] Muerhoff, A.S.; Dawson, G.J.; Desai, S.M. A non-isotopic method for the determination of activity of the thermostable NAD-dependent DNA ligase from Thermus thermophilus HB8 (2004), J. Virol. Methods, 119, 171-176.
[Lavesa-Curto 2004] Lavesa-Curto, M.; Sayer, H.; Bullard, D.; MacDonald, A.; Wilkinson, A.; Smith, A.; Bowater, L.; Hemmings, A.; Bowater, R.P. Characterization of a temperature-sensitive DNA ligase from Escherichia coli (2004), Microbiology, 150, 4171-4180.
[Feng 2007] Feng, H. Mutational analysis of bacterial NAD+-dependent DNA ligase: role of motif IV in ligation catalysis (2007), Acta Biochim. Biophys. Sin., 39, 608-616.
[Poidevin 2006] Poidevin, L.; MacNeill, S.A. Biochemical characterisation of LigN, an NAD+-dependent DNA ligase from the halophilic euryarchaeon Haloferax volcanii that displays maximal in vitro activity at high salt concentrations (2006), BMC Mol. Biol., 7, 44.
[Blasius 2007] Blasius, M.; Buob, R.; Shevelev, I.V.; Hubscher, U. Enzymes involved in DNA ligation and end-healing in the radioresistant bacterium Deinococcus radiodurans (2007), BMC Mol. Biol., 8, 69.
[Srivastava 2007] Srivastava, S.K.; Dube, D.; Kukshal, V.; Jha, A.K.; Hajela, K.; Ramachandran, R. NAD+-dependent DNA ligase (Rv3014c) from Mycobacterium tuberculosis: novel structure-function relationship and identification of a specific inhibitor (2007), Proteins, 69, 97-111.
[Benarroch 2006] Benarroch, D.; Shuman, S. Characterization of mimivirus NAD+-dependent DNA ligase (2006), Virology, 353, 133-143.
[Wang 2008] Wang, L.K.; Nair, P.A.; Shuman, S. Structure-guided mutational analysis of the OB, HhH, and BRCT domains of Escherichia coli DNA ligase (2008), J. Biol. Chem., 283, 23343-23352.
[Ignatov 2009] Ignatov, K.B.; Kramarov, V.M. DNA ligases from thermophilic bacteria enhance PCR amplification of long DNA sequences (2009), Biochemistry, 74, 557-561.
[Jahic 2012] Jahic, H.; Liu, C.F.; Thresher, J.; Livchak, S.; Wang, H.; Ehmann, D.E. The kinetic mechanism of S. pneumoniae DNA ligase and inhibition by adenosine-based antibacterial compounds (2012), Biochem. Pharmacol., 84, 654-660.
[Shrivastava 2012] Shrivastava, N.; Nag, J.K.; Misra-Bhattacharya, S. Molecular characterization of NAD+-dependent DNA ligase from Wolbachia endosymbiont of lymphatic filarial parasite Brugia malayi (2012), PLoS ONE, 7, e41113.
[Chauleau 2016] Chauleau, M.; Shuman, S. Kinetic mechanism and fidelity of nick sealing by Escherichia coli NAD+-dependent DNA ligase (LigA) (2016), Nucleic Acids Res., 44, 2298-2309 .